NPRL2 (Homo sapiens): relations recorded in Comparative Toxicogenomics Database

NPRL2 is affected by 5-aza-2'-deoxycytidine [PMID 23300844]; aflatoxin B1 [PMID 28458013]; amphotericin B [PMID 20849824]; benzo[a]pyrene [PMID 27901495]; cisplatin [PMID 20849824, 23300844, 27392435]; copper(II) sulfate [PMID 19549813]; cyclophosphamide [PMID 20849824]; disodium selenite [PMID 18175754]; doxorubicin [PMID 29803840]; picoxystrobin [PMID 33512557].